heme O synthase (Protoheme IX farnesyltransferase, cyoE, UniProt P0AEA5)

Organism: Escherichia coli K-12
Cofactors: Magnesium
EC: 2.5.1.-

Function:
Involved in protoheme IX farnesyltransferase activity. Converts heme B (protoheme IX) to heme O by substitution of the vinyl group on carbon 2 of heme B porphyrin ring with a hydroxyethyl farnesyl side group.

Reactions catalysed:
ferroheme b + Water + Farnesyl pyrophosphate => Heme O + Pyrophosphate